Possible Homo sapiens genes, matched automatically to the figure's text: SRC, RHOU, MATK, SYK

Caption: Pathway diagram for IL-2 family signaling showing the increase in detail level as zoom level increases. A, Lowest zoom level, with colored boxes enclosing shaded regions representing subpathway locations. B, Appearance of labels for molecular objects (eg, proteins and complexes). C, Fade-in appearance of trivial molecules and interactor labels (red circles). D, Display of interactors in radial layout around the pathway molecule. E, Three-dimensional structure appearance.
Paper: Interleukins and their signaling pathways in the Reactome biological pathway database. Steve Jupe, et al. J Allergy Clin Immunol. 2018 Apr;141(4):1411-1416. PMC5927619, FIG 2
Pathway figure: Pathway diagram for IL-2 family signaling showing the increase in detail level as zoom level increases
